Pathway figure: Generation and Export of Red Blood Cell ATP in Health and Disease
Paper: Generation and Export of Red Blood Cell ATP in Health and Disease. Timothy J. McMahon, et al. Front Physiol. 2021;12:754638. PMC8602689, F1

Caption: Simplified schema describing ATP generation and export from human RBCs. Glycolysis via the Embden–Meyerhof pathway (EMP; in blue on right side of the RBC cartoon) is the principal path to ATP generation in RBCs. EMP activity and ATP (and DPG) generation are favored under low-oxygen conditions, in which membrane-resident AE1 (anion exchanger 1, aka band 3) binds deoxygenated hemoglobin (Hb), freeing up the glycolytic enzyme complex (metabolon) that associates with AE1 when not bound by Hb (i.e., when Hb is oxygenated; pink symbols in upper left of the cartoon RBC). ATP is exported basally, and hypoxia or RBC deformation increase ATP export. Pannexin 1 (Px1) appears to be necessary for O2- and deformation-responsive export of ATP from the RBC. The exported ATP can act to limit the adhesivity of RBCs to endothelial cells, effect vasodilation, and may have anti-permeability () and other roles. In oxygenated RBCs, activity of the hexose monophosphate (HMP) pathway is favored because EMP enzymes are sequestered to AE1, freeing up shared substrate and generating NADPH that provides the reducing equivalents necessary to power antioxidant systems in the face of high O2 flux.
